Synechococcus elongatus PCC 7942: enzymatic reactions outside pathways, EC 1.18

Source: SynelCyc

Reactions:
- an oxidized flavodoxin + NADPH + H+ <=> a reduced flavodoxin + NADP+ (EC 1.18.1.2; FLAVONADPREDUCT-RXN)
   enzyme: flavodoxin-NADP oxidoreductase, encoded by petH (SYNPCC7942_0978); located in thylakoid membrane (sensu Cyanobacteria); evidence: computational
